Reaction: AH2 + 11-dehydrocorticosterone = A + 21-Hydroxy-5beta-pregnane-3,11,20-trione
Not balanced or not checked.
Compounds:
- AH2 (MNXM1102421; seedM:cpd11610)
- 11-dehydrocorticosterone (MNXM733370; chebi:78600), C21H28O4, charge 0, SMILES C[C@]12CC(=O)[C@H]3[C@@H](CCC4=CC(=O)CC[C@@]43C)[C@@H]1CC[C@@H]2C(=O)CO
- A (MNXM35; chebi:13193), H4*, charge 0, SMILES [H][*]([H])([H])[H]
- 21-Hydroxy-5beta-pregnane-3,11,20-trione (MNXM3825; chebi:1298), C21H30O4, charge 0, SMILES C[C@]12CCC(=O)CC1CC[C@@H]1[C@@H]2C(=O)C[C@]2(C)C(C(=O)CO)CC[C@@H]12

The same reaction in each source database:
- ModelSEED: 21-Hydroxy-5beta-pregnane-3,11,20-trione + A = 11-Dehydrocorticosterone + AH2

Names: 21-Hydroxy-5beta-pregnane-3,11,20-trione:(acceptor); delta4-oxidoreductase; 3-oxo-5beta-steroid 4-dehydrogenase
EC numbers: 1.3.99.6 (3-oxo-5beta-steroid 4-dehydrogenase)
Source identifiers: ModelSEED rxn06796
MetaNetX MNXR135364
